Olfr715 (MGI:MGI:3030549)
Organism: Mus musculus
Type: Gene Ontology causal activity model

Annotated activities:
- Or2d2 acts causally upstream of or within G protein-coupled receptor signaling pathway [sequence alignment: PMID 14611657]
- Or2d2 acts causally upstream of or within sensory perception of smell [sequence alignment: PMID 14611657]
- Or2d2 has olfactory receptor activity [sequence alignment: PMID 14611657]
Other statements:
- Or2d2 (located in membrane) [sequence alignment: PMID 14611657]